Reaction: shionone (MNXM5298) = (S)-2,3-epoxysqualene (MNXM727928)
Mass and charge balanced.

The same reaction in each source database:
- KEGG: (S)-2,3-Epoxysqualene <=> Shionone
- MetaCyc: (3S)-2,3-epoxy-2,3-dihydrosqualene => shionone
- Rhea: (S)-2,3-epoxysqualene = shionone
- ModelSEED: Squalene 2,3-oxide = Shionon

Names: (3S)-2,3-epoxy-2,3-dihydrosqualene mutase (cyclizing, shionone-forming); R09906; shionone synthase
EC numbers: 5.4.99.46 (shionone synthase)
Source identifiers: KEGG R09906, MetaCyc RXN-12841, Rhea 31847, ModelSEED rxn16744
MetaNetX MNXR113303
